A biochemical reaction

Equation
Glycerol + NAD+ <=> D-Glyceraldehyde + NADH + H+

Compounds
* NAD+ (C00003, C21H28N7O14P2)
* NADH (C00004, C21H29N7O14P2)
* H+ (C00080, H)
* Glycerol (C00116, C3H8O3)
* D-Glyceraldehyde (C00577, C3H6O3)

Substrate-product pairs
* NAD+ / NADH (RC00001)
* Glycerol / D-Glyceraldehyde (RC00099)

Pathways
* Glycerolipid metabolism (map00561)
* Biosynthesis of secondary metabolites (map01110)

Name of this reaction: glycerol:NAD+ oxidoreductase
KEGG reaction R01036

Enzymes
* aldose reductase (EC 1.1.1.21)
* glycerol dehydrogenase (NADP+) (EC 1.1.1.72)

Orthologs
* aldehyde reductase (AKR1B, K00011): human AKR1B1, AKR1B15, AKR1B10

Comment
* NADP+ (see R01041)

Cross-references
* RHEA: 30030
